Acetylthiocholine
organism not stated, Comparative Toxicogenomics Database, MeSH D000122

Interactions in context:
- ACHE protein results in increased hydrolysis of Acetylthiocholine analog (PMID 18970436)
